Ortholog: proto-oncogene serine/threonine-protein kinase Pim-2
KEGG ortholog K08806
Symbol: PIM2
EC: 2.7.11.1

[Pathways]
  Pathways in cancer (map05200)
  Acute myeloid leukemia (map05221)

[Functional classification]
  KEGG Orthology (KO) > Brite Hierarchies > Protein families: metabolism > Protein kinases
  Enzymes > 2. Transferases > 2.7  Transferring phosphorus-containing groups > 2.7.11  Protein-serine/threonine kinases > 2.7.11.1  non-specific serine/threonine protein kinase
  Protein kinases > Serine/threonine kinases: CAMK group > PIM family [OT]

[Genes in model organisms]
  Homo sapiens (human): PIM2
  Mus musculus (house mouse): Pim2
  Rattus norvegicus (rat): Pim2
  Danio rerio (zebrafish): pim2

[References]
  Baytel D et al. The human Pim-2 proto-oncogene and its testicular expression. Biochim Biophys Acta 1442:274-85 (1998) PMID:9804974
